aryl hydrocarbon receptor nuclear translocator 2
KEGG ortholog K15589
Symbol: ARNT2

Pathways:
Pathways in cancer (map05200)
Transcriptional misregulation in cancer (map05202)
Renal cell carcinoma (map05211)

Diseases:
Webb-Dattani syndrome (H01797)

Functional classification:
KEGG Orthology (KO) > Brite Hierarchies > Protein families: genetic information processing > Transcription factors
Transcription factors > Eukaryotic type > Basic helix-loop-helix (bHLH) > Factors with PAS domain

Genes in model organisms:
Homo sapiens (human): ARNT2
Mus musculus (house mouse): Arnt2
Rattus norvegicus (rat): Arnt2
Danio rerio (zebrafish): arnt2

Cross-references:
GO: 0017162

References:
Tanguay RL et al. Identification and expression of alternatively spliced aryl hydrocarbon nuclear translocator 2 (ARNT2) cDNAs from zebrafish with distinct functions. Biochim Biophys Acta 1494:117-28 (2000) doi:10.1016/s0167-4781(00)00225-6
Kallio PJ et al. Activation of hypoxia-inducible factor 1alpha: posttranscriptional regulation and conformational change by recruitment of the Arnt transcription factor. Proc Natl Acad Sci U S A 94:5667-72 (1997) PMID:9159130
